pregnenolone sulfate
Mus musculus, Comparative Toxicogenomics Database, MeSH C018370

Interactions in context:
- SLC10A6 protein results in increased transport of pregnenolone sulfate (PMID 23562556)
- pregnenolone sulfate binds to and results in increased activity of TRPM3 protein (PMID 30883612)

Effects on cell and tissue processes:
- hesperetin inhibits the reaction [pregnenolone sulfate results in increased behavioral response to chemical pain] (PMID 25361167)
- isosakuranetin inhibits the reaction [pregnenolone sulfate results in increased behavioral response to chemical pain] (PMID 25361167)
- pregnenolone sulfate results in increased calcium channel activity, in Kidney, Epithelial Cells, Cell Line (PMID 30883612)
